GCSAM (Homo sapiens): relations recorded in Comparative Toxicogenomics Database

GCSAM is affected by 8-Br-cAMP [PMID 22079614]; Lactic Acid [PMID 30851411]; aristolochic acid A [PMID 33212167]; benzo[a]pyrene [PMID 30453624]; formaldehyde [PMID 23649840]; protein kinase inhibitor [PMID 28003376]; triclosan [PMID 30510588]; valproic acid [PMID 29154799].